Purine metabolism

Organism: Saccharomyces cerevisiae S288C
Source: YMDB

Proteins
Adenosine kinase (ADO1, YJR105W, P47143); Phosphoribosylformylglycinamidine synthase (ADE6, YGR061C, P38972); Phosphoribosylglycinamide formyltransferase (ADE8, YDR408C, P04161); GMP synthase [glutamine-hydrolyzing] (GUA1, YMR217W, P38625); Amidophosphoribosyltransferase (ADE4, YMR300C, P04046); Allantoicase (DAL2, YIR029W, P25335); Sulfate adenylyltransferase (MET3, YJR010W, P08536); Protein APA1 (APA1, YCL050C, P16550); Adenylosuccinate synthetase (ADE12, YNL220W, P80210); Adenylosuccinate lyase (ADE13, YLR359W, Q05911); Bifunctional purine biosynthetic protein ADE5,7 (ADE5, YGL234W, P07244); Adenylate cyclase (CYR1, YJL005W, P08678); Purine nucleoside phosphorylase (PNP1, YLR209C, Q05788); Ureidoglycolate hydrolase (DAL3, YIR032C, P32459); Ectonucleotide pyrophosphatase/phosphodiesterase 1 (NPP1, YCR026C, P25353); Golgi apyrase (YND1, YER005W, P40009); Ectonucleotide pyrophosphatase/phosphodiesterase 2 (NPP2, YEL016C, P39997); Adenosine deaminase (AAH1, YNL141W, P53909); Phosphoglucomutase-2 (PGM2, YMR105C, P37012); Phosphoglucomutase-1 (PGM1, YKL127W, P33401); Ribonucleoside-diphosphate reductase small chain 1 (RNR2, YJL026W, P09938); Nucleoside diphosphate kinase (YNK1, YKL067W, P36010); Ribonucleoside-diphosphate reductase large chain 1 (RNR1, YER070W, P21524); Phosphoribosylaminoimidazole carboxylase (ADE2, YOR128C, P21264); Phosphoribosylaminoimidazole-succinocarboxamide synthase (ADE1, YAR015W, P27616); Bifunctional purine biosynthesis protein ADE17 (ADE17, YMR120C, P38009); Bifunctional purine biosynthesis protein ADE16 (ADE16, YLR028C, P54113); AMP deaminase (AMD1, YML035C, P15274); Probable guanine deaminase (GUD1, YDL238C, Q07729); Ribose-phosphate pyrophosphokinase 5 (PRS5, YOL061W, Q12265); Ribose-phosphate pyrophosphokinase 2 (PRS2, YER099C, P38620); 3',5'-cyclic-nucleotide phosphodiesterase 1 (PDE1, YGL248W, P22434); Adenine phosphoribosyltransferase 1 (APT1, YML022W, P49435); Bis(5'-adenosyl)-triphosphatase (HNT2, YDR305C, P49775); Ribose-phosphate pyrophosphokinase 1 (PRS1, YKL181W, P32895); Adenylate kinase 2 (ADK2, YER170W, P26364); Putative adenylate kinase FAP7 (FAP7, YDL166C, Q12055); Adenine phosphoribosyltransferase 2 (APT2, YDR441C, P36973); Ribose-phosphate pyrophosphokinase 3 (PRS3, YHL011C, P38689); Adenylate kinase 1 (ADK1, YDR226W, P07170); ADP-ribose pyrophosphatase (YSA1, YBR111C, Q01976); 3',5'-cyclic-nucleotide phosphodiesterase 2 (PDE2, YOR360C, P06776); Adenylyl-sulfate kinase (MET14, YKL001C, Q02196); Pyruvate kinase 1 (PYK1, YAL038W, P00549); Pyruvate kinase 2 (PYK2, YOR347C, P52489); 5',5'''-P-1,P-4-tetraphosphate phosphorylase 2 (APA2, YDR530C, P22108); Guanylate kinase (GUK1, YDR454C, P15454); Probable inosine-5'-monophosphate dehydrogenase IMD4 (IMD4, YML056C, P50094); Probable inosine-5'-monophosphate dehydrogenase IMD3 (IMD3, YLR432W, P50095)

Metabolites
5'-Phosphoribosyl-N-formylglycinamide; L-Glutamine; Urea; Sulfate; Adenylsuccinic acid; Glycine; 3',5'-cyclic AMP; Glyoxylic acid; Adenosine; Ribose 1-phosphate; 5-Aminoimidazole ribonucleotide; 5-Phosphoribosylamine; 5-amino-1-(5-phospho-D-ribosyl)imidazole-4-carboxylate; Carbamoylphosphate; Ammonia; Adenosine monophosphate; Adenosine triphosphate; D-Ribose 5-phosphate; Phosphoadenosine phosphosulfate; Diadenosine triphosphate; Allantoic acid; P1,P4-Bis(5'-adenosyl) tetraphosphate; Cyclic AMP; Adenosine phosphosulfate; Guanosine diphosphate; Guanosine monophosphate; Xanthine; Phosphoribosyl formamidocarboxamide; Xanthylic acid; 5'-adenylyl sulfate; Adenosine 3',5'-diphosphate; SAICAR; Inosinic acid; Adenosine diphosphate ribose; Glycineamideribotide; (S)-Ureidoglycolic acid; 2-(Formamido)-N1-(5-phospho-D-ribosyl)acetamidine; Phosphoribosyl pyrophosphate; dAMP; 3',5'-cyclic GMP; 5-Amino-1-(5-phospho-D-ribosyl)imidazole; 2'-Deoxyadenosine; 2'-Deoxyguanosine; dGMP; Guanosine; Inosine; xanthosine; Hypoxanthine; GTP; ITP; (2S)-2-[5-Amino-1-(5-phospho-beta-D-ribosyl)imidazole-4-carboxamido]succinic acid; 5-Amino-1-(5-phospho-D-ribosyl)imidazole-4-carboxamide; 2',3'-cyclic AMP; P(1),P(4)-bis(5'-adenosyl) tetraphosphate; P(1),P(4)-bis(5'-guanosyl) tetraphosphate; alpha-D-ribose 5-phosphate; 2'-Deoxyinosine; Guanine; 9H-xanthine; dATP; dGTP; 2-formamido-N(1)-(5-phospho-D-ribosyl)acetamidine; N(2)-formyl-N(1)-(5-phospho-D-ribosyl)glycinamide; N(1)-(5-phospho-D-ribosyl)glycinamide; N6-(1,2-Dicarboxyethyl)-AMP; Adenine; dGDP; dADP; IDP; Carbon dioxide; ADP; ADP-D-ribose; Glyoxylate; Allantoate; Acadesine; Uric acid

Reactions of these enzymes among the pathway's metabolites
1. water + Adenosine triphosphate => Adenosine monophosphate + phosphate + hydron; enzyme: Golgi apyrase (YND1)
2. water + ADP => Adenosine monophosphate + phosphate + hydron; enzyme: Golgi apyrase (YND1)
3. Adenosine monophosphate + Adenosine triphosphate <=> ADP; enzyme: Adenylate kinase 2 (ADK2), Adenylate kinase 1 (ADK1)
4. Adenosine + Adenosine triphosphate => Adenosine monophosphate + hydron + ADP; enzyme: Adenosine kinase (ADO1)
5. Adenosine triphosphate + hydron + Sulfate => Pyrophosphate + Adenosine phosphosulfate; enzyme: Sulfate adenylyltransferase (MET3)
6. Adenosine phosphosulfate + Adenosine triphosphate => Phosphoadenosine phosphosulfate + ADP + hydron; enzyme: Adenylyl-sulfate kinase (MET14)
7. Adenosine triphosphate + 2-(Formamido)-N1-(5-phospho-D-ribosyl)acetamidine => 5-Aminoimidazole ribonucleotide + phosphate + hydron + ADP; enzyme: Bifunctional purine biosynthetic protein ADE5,7 (ADE5)
8. 5-Aminoimidazole ribonucleotide + Carbon dioxide <=> 5-amino-1-(5-phospho-D-ribosyl)imidazole-4-carboxylate + hydron; enzyme: Phosphoribosylaminoimidazole carboxylase (ADE2)
9. Adenosine triphosphate + Glycine + 5-Phosphoribosylamine <=> phosphate + hydron + ADP + Glycineamideribotide; enzyme: Bifunctional purine biosynthetic protein ADE5,7 (ADE5)
10. Adenosine triphosphate => Pyrophosphate + 3',5'-cyclic AMP; enzyme: Adenylate cyclase (CYR1)
11. 3',5'-cyclic AMP + water => Adenosine monophosphate + hydron; enzyme: 3',5'-cyclic-nucleotide phosphodiesterase 2 (PDE2)
12. Adenosine + phosphate <=> Ribose 1-phosphate + Adenine; enzyme: Purine nucleoside phosphorylase (PNP1)
13. Ribose 1-phosphate <=> alpha-D-ribose 5-phosphate; enzyme: Phosphoglucomutase-2 (PGM2), Phosphoglucomutase-1 (PGM1)
14. Adenosine triphosphate + alpha-D-ribose 5-phosphate <=> Adenosine monophosphate + hydron + Phosphoribosyl pyrophosphate; enzyme: Ribose-phosphate pyrophosphokinase 5 (PRS5), Ribose-phosphate pyrophosphokinase 2 (PRS2), Ribose-phosphate pyrophosphokinase 3 (PRS3)
15. Phosphoribosyl pyrophosphate + Adenine => Adenosine monophosphate + Pyrophosphate; enzyme: Adenine phosphoribosyltransferase 1 (APT1)
16. water + GTP => Guanosine monophosphate + phosphate + hydron; enzyme: Golgi apyrase (YND1)
17. Guanosine monophosphate + Adenosine triphosphate => ADP + Guanosine diphosphate; enzyme: Guanylate kinase (GUK1)
18. water + Guanosine diphosphate => Guanosine monophosphate + phosphate + hydron; enzyme: Golgi apyrase (YND1)
19. Inosinic acid + water <=> Phosphoribosyl formamidocarboxamide; enzyme: Bifunctional purine biosynthesis protein ADE17 (ADE17), Bifunctional purine biosynthesis protein ADE16 (ADE16)
20. D-Ribose 5-phosphate + Adenosine triphosphate => Adenosine monophosphate + hydron + Phosphoribosyl pyrophosphate; enzyme: Ribose-phosphate pyrophosphokinase 5 (PRS5), Ribose-phosphate pyrophosphokinase 2 (PRS2), Ribose-phosphate pyrophosphokinase 3 (PRS3)
21. Adenosine monophosphate + GTP <=> ADP + Guanosine diphosphate; enzyme: Adenylate kinase 2 (ADK2), Adenylate kinase 1 (ADK1)
22. Adenosine monophosphate + ITP <=> IDP + ADP; enzyme: Adenylate kinase 2 (ADK2), Adenylate kinase 1 (ADK1)
23. water + 3',5'-cyclic GMP => Guanosine monophosphate + hydron; enzyme: 3',5'-cyclic-nucleotide phosphodiesterase 2 (PDE2)
24. Adenosine triphosphate + hydron + ADP => P1,P4-Bis(5'-adenosyl) tetraphosphate + phosphate; enzyme: 5',5'''-P-1,P-4-tetraphosphate phosphorylase 2 (APA2)
25. P1,P4-Bis(5'-adenosyl) tetraphosphate + water <=> hydron + ADP; enzyme: Bis(5'-adenosyl)-triphosphatase (HNT2)
26. Adenosine triphosphate + dGMP <=> ADP + dGDP; enzyme: Guanylate kinase (GUK1)
27. Adenosine triphosphate + dGDP <=> ADP + dGTP; enzyme: Nucleoside diphosphate kinase (YNK1)
28. Guanosine monophosphate + dATP <=> dADP + Guanosine diphosphate; enzyme: Guanylate kinase (GUK1)
29. Adenosine triphosphate + dADP <=> dATP + ADP; enzyme: Nucleoside diphosphate kinase (YNK1)